thymic stromal-derived lymphopoietin receptor
KEGG ortholog K05078
Symbol: TSLPR

[Pathways]
  Cytokine-cytokine receptor interaction (map04060)
  JAK-STAT signaling pathway (map04630)

[Diseases]
  B-cell acute lymphoblastic leukemia (H00001)

[Functional classification]
  KEGG Orthology (KO) > Brite Hierarchies > Protein families: signaling and cellular processes > Cytokine receptors
  Cytokine receptors > Interleukin receptor families > IL2 receptor family

[Genes in model organisms]
  Homo sapiens (human): CRLF2
  Mus musculus (house mouse): Crlf2
  Rattus norvegicus (rat): Crlf2

[References]
  Reche PA et al. Human thymic stromal lymphopoietin preferentially stimulates myeloid cells. J Immunol 167:336-43 (2001) doi:10.4049/jimmunol.167.1.336
  He R and Geha RS. Thymic stromal lymphopoietin. Ann N Y Acad Sci 1183:13-24 (2010) doi:10.1111/j.1749-6632.2009.05128.x
